HUL4 (SGD:S000003797)
Organism: Saccharomyces cerevisiae S288C
Type: Gene Ontology causal activity model

Annotated activities:
- HUL4 acts in protein ubiquitination [PMID 9858558]
- HUL4 has ubiquitin-protein transferase activity [PMID 9858558]
Other statements:
- HUL4 (located in prospore membrane) [PMID 24390141]
- HUL4 (part of TRAMP complex) [PMID 15828860]